Reaction: acetone + psoralen + Flavin + 2 H2O = Reduced flavin + (7S)-marmesin + O2
Not balanced or not checked.
Compounds:
- acetone (MNXM398; chebi:15347), C3H6O, charge 0, SMILES CC(C)=O
- psoralen (MNXM4091; chebi:27616), C11H6O3, charge 0, SMILES O=C1C=CC2=CC3=C(C=C2O1)OC=C3
- Flavin (MNXM729101; seedM:cpd11630), C12H9N4O2*, charge 0, SMILES [*]N1C2=CC(C)=C(C)C=C2N=C2C(=O)NC(=O)N=C21
- H2O (WATER; mnx:WATER), H2O, charge 0, SMILES [H]O[H]
- Reduced flavin (MNXM728242; seedM:cpd21035), C12H11N4O2*, charge 0, SMILES [*]N1C2=CC(C)=C(C)C=C2NC2C(=O)NC(=O)N=C21
- (7S)-marmesin (MNXM735083; chebi:6695), C14H14O4, charge 0, SMILES CC(C)(O)[C@@H]1CC2=CC3=C(C=C2O1)OC(=O)C=C3
- O2 (MNXM735438; chebi:15379), O2, charge 0, SMILES O=O

The same reaction in each source database:
- ModelSEED: O2 + Marmesin + Reduced flavin = 2 H2O + H+ + Acetone + Ficusin + Flavin

Names: psoralen synthase
EC numbers: 1.14.14.141 (psoralen synthase)
Source identifiers: ModelSEED rxn46202
MetaNetX MNXR186742
